Curated lipid reactions of one Homo sapiens enzyme (SwissLipids):

- H2O + leukotriene C4 => leukotriene D4 + L-glutamate [RHEA:31564]

Together, these records describe GGT5 (Glutathione hydrolase 5 proenzyme, P36269), Homo sapiens.